# The Bacterial Porin, OmpW (OmpW) Family (TC 1.B.39)

Transporter Classification Database family. Class 1: Channels/Pores; subclass 1.B: β-Barrel Porins. Superfamily: Outer Membrane Pore-forming Protein I (OMPP-I) Superfamily. 13 transport systems.

1.B.39.1.1  Outer membrane porin, OmpW. Involved in paraquot efflux (Gil et al. 2007). OmpW also participates in the efflux of EmrE-specific substrates across the OM (Beketskaia et al. 2014). The 3-d structure is available (PDB#2F1C).
Example: OmpW of Salmonella typhimurium [Proteobacteria]
Protein: ompW (Q8ZP50) - Outer membrane protein W - Salmonella typhimurium (strain LT2 / SGSC1412 / ATCC 700720) - 1 TMS - Cell outer membrane
PMIDs: 11677609
Pfam: PF03922

1.B.39.1.2  OCT plasmid-encoded AlkL outer membrane cation-selective porin, (probably transports alkanes) (van Beilen et al., 1992). Has been used for the uptake of dodecanoic acid methyl ester (DAME) in E. coli for the production of 12-aminododecanoic acid methyl ester (ADAME), a building block for the high-performance polymer Nylon 12 (Ladkau et al. 2016).
Example: AlkL of Pseudomonas oleovorans (Q00595) [Gram-negative bacteria]
Substrates: cation, methyl laurate
Protein: alkL (Q00595) - Outer membrane protein AlkL - Ectopseudomonas oleovorans (Pseudomonas oleovorans) - 1 TMS - Cell outer membrane
Structures: 6QAM, 6QWR
PMIDs: 1453953
Pfam: PF03922

1.B.39.1.3  The anaerobically induced outer membrance porin, OprG. Transports small neutral amino acids (Kucharska et al. 2015). The 3-d structure is available (Touw et al. 2010). Essential for normal biofilm formation (Ritter et al. 2012). It is an eight-stranded β-barrel monomer that is too narrow to accommodate even the smallest transported amino acid, glycine, raising the question of how OprG facilitates amino acid uptake (Sanganna Gari et al. 2018). Pro-92 of OprG is important for amino acid transport, with a P92A substitution inhibiting transport and the NMR structure of this variant revealing that this substitution produces structural changes in the barrel rim and restricts loop motions. OprG assembles into oligomers in the OM whose subunit interfaces could form a transport channel, and conformational changes in the barrel-loop region may be crucial for its activity (Sanganna Gari et al. 2018).
Example: OprG of Pseudomonas aeruginosa (Q9HWW1) [Gram-negative bacteria]
Substrates: alpha-amino acid
Protein: oprG (Q9HWW1) - Outer membrane protein OprG - Pseudomonas aeruginosa - 1 TMS - Cell membrane / Multi-pass membrane protein
Structures: 2X27, 2N6L, 2N6P
PMIDs: 10984043
Pfam: PF03922

1.B.39.1.4  The Naphthalene polycyclic aromatic hydrocarbon porin, OmpW (Neher and Lueking, 2009).
Example: OmpW of Pseudomonas fluorescens (Q3K638) [Gram-negative bacteria]
Substrates: naphthalene
Protein: Q3K638 - OmpW - Pseudomonas fluorescens (strain Pf0-1) - Cell membrane / Multi-pass membrane protein
PMIDs: 19432983
Pfam: PF03922

1.B.39.1.5  Porin of 230 aas; encoded within the NifA-RpoN regulon and required for normal symbiosis. (Sullivan et al. 2013).
Example: Porin of Mesorhizobium loti [Proteobacteria]
Substrates: molecule
Protein: Q8KJH6 - PUTATIVE OUTER MEMBRANE PROTEIN - Rhizobium loti - 1 TMS

1.B.39.1.6  Outer membrane porin, OmpW, of 212 aas. Mediates transport of quaternary cationic ammonium compounds (Beketskaia et al. 2014). It is involved in anaerobic carbon and energy metabolism, mediating the transition from aerobic to anaerobic lifestyles (Xiao et al. 2016).
Example: OmpW of E. coli
Substrates: quaternary ammonium salt
Protein: ompW (P0A915) - Outer membrane protein W - Escherichia coli (strain K12) - Cell outer membrane
Structures: 2F1T, 2F1V, 2mhl

1.B.39.1.7  Outer membrane porin selective for cations, OmpW of 226 aas (Benz et al. 2015).
Example: OmpW of Caulobacter crescentus
Substrates: cation
Protein: Q9A8R4 - Outer membrane protein OmpW, putative - Caulobacter crescentus (strain ATCC 19089 / CB15) - 1 TMS

1.B.39.1.8  Outer membrane porin of 214 aas, OmpW, selective for cations (Benz et al. 2015).
Example: OmpW of Caulobacter crescentus
Substrates: cation
Protein: Q9A8E5 - Outer membrane protein OmpW - Caulobacter crescentus (strain ATCC 19089 / CB15)

1.B.39.1.9  OmpW of 216 aas and 1 N-terminal TMS.
Example: OmpW of Shewanella decolorationis
Substrates: molecule
Protein: V1E4I3 - Outer membrane protein W - Shewanella decolorationis S12 - 1 TMS

1.B.39.1.10  
Substrates: antimicrobial agent, drug

1.B.39.2.1  Putative outer membrane porin of 224 aas
Example: OMP of Geobacter uraniireducens (Geobacter uraniumreducens) [Proteobacteria]
Substrates: molecule
Protein: A5GAN4 - OmpW family protein - Geobacter uraniireducens (strain Rf4) - 1 TMS

1.B.39.2.2  Uncharacterized protein of 200 aas
Example: UP of Geobacter daltonii [Proteobacteria]
Protein: B9M7K9 - Outer membrane protein, putative - Geobacter daltonii (strain DSM 22248 / JCM 15807 / FRC-32) - 1 TMS

1.B.39.3.1  Porin of 356 aas and 1 N-terminal TMS, OmpW (Tabibpour et al. 2023).
Example: Bacteria Pseudomonadota OmpW of Acinetobacter baumannii
Protein: B0VUV8 - OmpW family protein - Acinetobacter baumannii (strain SDF) - 1 TMS